MNXR97736: Dolichyl-phosphate-mannose-glycolipid alpha-mannosyltransferase (CHO)

Reaction: (alpha-D-mannosyl)5-beta-D-mannosyldiacetylchitobiosyldiphosphodolichol + Dolichyl phosphate D mannose = (alpha-D-mannosyl)6-beta-D-mannosyl-diacetylchitobiosyldiphosphodolichol + Dolichol phosphate
Not balanced or not checked.

The same reaction in each source database:
- BiGG DOLPMT2_er (Dolichyl-phosphate-mannose-glycolipid alpha-mannosyltransferase (CHO)): Dolichol phosphate C15H27O4P + H+ + (alpha-D-Mannosyl)6-beta-D-mannosyl-diacetylchitobiosyldiphosphodolichol = Dolichyl phosphate D mannose C21H38O9P + (alpha-D-Mannosyl)5-beta-D-mannosyl-diacetylchitobiosyldiphosphodolichol
- BiGG G12MT3_c (Alpha-1,2-mannosyltransferase (m6mpdol)): H+ + Dolichol phosphate C15H27O4P + (alpha-D-Mannosyl)6-beta-D-mannosyl-diacetylchitobiosyldiphosphodolichol = Dolichyl phosphate D mannose C21H38O9P + (alpha-D-Mannosyl)5-beta-D-mannosyl-diacetylchitobiosyldiphosphodolichol
